Reaction: diphosphate + Presqualene diphosphate = 2 farnesyl diphosphate
Not balanced or not checked.
Compounds:
- diphosphate (MNXM11; chebi:33019), HO7P2, charge -3, SMILES [H]OP(=O)([O-])OP(=O)([O-])[O-]
- Presqualene diphosphate (MNXM738585; biggM:psqldp)
- farnesyl diphosphate (MNXM1363834; chebi:50277), C15H28O7P2, charge 0, SMILES CC(C)=CCCC(C)=CCCC(C)=CCOP(=O)(O)OP(=O)(O)O

The same reaction in each source database:
- BiGG: Diphosphate + Presqualene diphosphate = 2 Farnesyl diphosphate

Names: Presqualene-diphosphate synthase; presqualene diphosphate synthase; squalene synthase; 4,4'-diapophytoene synthase
EC numbers: 2.5.1.103 (presqualene diphosphate synthase); 2.5.1.21 (squalene synthase); 2.5.1.96 (4,4'-diapophytoene synthase)
Source identifiers: BiGG PSPPS
MetaNetX MNXR146155
